Type: peptide

Targets:
- MC3 receptor [MC3R] (antagonist; pIC50 9.7; human; PMID 12431055)
- MC4 receptor [MC4R] (antagonist; pIC50 8.1; human; PMID 12431055)
- MC5 receptor [MC5R] (agonist, full agonist; pIC50 10.5; human; PMID 12431055)

Ligand: PG-901